Candidate Homo sapiens genes, from OCR of the figure and alias matching: BHMT, CBS, VIT, MPST, TST, ETHE1, SUOX
Candidate Mus musculus genes, from OCR of the figure and alias matching: Bhmt, Cbs, thf, H20, Vit, H2-S, Mpst, Tst, Ethe1, Suox

Caption: The blue region represents the cytosol, the orange region represents the matrix of a mitochondrion. The transsulfuration pathway cycles methionine into homocysteine first followed by enzymatic conversion of homocysteine into cysteine. From cysteine H2S is generated in the cytosol by CSE and CSE. H2S can also be generated within mitochondria by the action of MPST on 3-MP, a metabolite of cysteine. H2S can freely permeate membranes including the mitochondrial membranes. H2S disposal is carried out in mitochondria by several enzymes that comprise the sulfide oxidation unit (SOU). The precise mechanism of the SOU remains a subject of active research, the species and steps shown here represent just one proposed mechanism. Ultimately H2S is oxidised into sulfate which is subsequently excreted in the urine. MAT, Methionine adenosyl-transferase; ATP, Adenosine triphosphate; PPi, Inorganic pyrophosphate; X, Methyl group acceptor; MT, Methyltransferase; SAHH, S-adenosyl homocysteine hydrolase; BHMT, Betaine-Homocysteine S-methyltransferase; N3-Methyl THF, Trimethylglycine betaine; THF, Betaine; CBS, Cystathionine-β-synthase; CSE, Cystathionine-γ-lyase; NH3, Amine; a-KB, alpha ketobutyrate; PLP, pyridoxal 5′-phosphate; Vit B6, Vitamin B6; GOT, Glutamic-Oxaloacetic Transaminase; a-KG, alpha ketoglutarate; 3-MP, 3-Mercaptopyruvate; MPST, 3-Mercaptopyruvate Sulfurtransferase; SQR, Sulfur-Quinone oxidoreductase; Qox, Oxidised coenzyme Q; Qred, Reduced coenzyme Q; G-S-SH, Glutathione persulfide; ETHE1, Ethylmalonic encephalopathy 1 protein; TST, Thiosulfate Sulfurtransferase; SUOX, Sulfite Oxidase; Cox, Oxidised cytochrome C; Cred, Reduced cytochrome C.
Paper: Hydrogen sulfide in ageing, longevity and disease. Stephen E. Wilkie, et al. Biochem J. 2021 Oct 15;478(19):3485-3504. PMC8589328, F1
Pathway figure: Substrate, intermediates and enzymes involved in the endogenous production and disposal of H2S
